ATF7IP (activating transcription factor 7 interacting protein)
Signalling relations curated in SPIKE. Organism: Homo sapiens.

Upstream: ATM regulates (effect not stated) ATF7IP by phosphorylation [Matsuoka 2007, PMID 17525332]
Interacts with: GMEB1 (Y2H) [PMID 15231748]; HSPG2 (IP) [PMID 16713569]; PKD1 (Y2H) [PMID 15231748]; SUSD1 (Y2H) [PMID 15231748]; CEP250 (Y2H) [PMID 15231748]; PRSS8 (Y2H) [PMID 15231748]; MACF1 (Y2H) [PMID 15231748]; PSG3 (Y2H) [PMID 15231748]; LAMA4 (Y2H) [PMID 15231748]; LAMA5 (Y2H) [PMID 15231748]; LAMC1 (Y2H) [PMID 15231748]; MCAM (Y2H) [PMID 15231748]; MBD1 (IP) [PMID 15691849, 16713569]; ACTB (Y2H) [PMID 15231748]; UBE2I (Y2H) [PMID 20936779]; SMAD4 (Y2H) [PMID 15231748]; COL4A2 (Y2H) [PMID 15231748]; CREB1 (Y2H) [PMID 20936779]; CSPG4 (Y2H) [PMID 15231748]; ZNF350 (Y2H) [PMID 15231748]; STBD1 (Y2H) [PMID 15231748]; PIAS3 (Y2H) [PMID 15231748]; PLEKHB2 (Y2H) [PMID 15231748]; NOMO1 (Y2H) [PMID 15231748]; SENP3 (Y2H) [PMID 15231748]
Interacts with: TTC3 (Y2H) [PMID 15231748]; PAPPA (Y2H) [PMID 15231748]; PCDH1 (Y2H) [PMID 15231748]; ACTG1 (Y2H) [PMID 15231748]; MED4 (Y2H) [PMID 15231748]; NPR1 (Y2H) [PMID 15231748]; PEX6 (Y2H) [PMID 15231748]; SLC12A4 (Y2H) [PMID 15231748]; DISC1 (Y2H) [PMID 12812986, 17145710]; ZNF518A (Y2H) [PMID 15231748]; SPTBN1 (Y2H) [PMID 15231748]; SREBF2 (Y2H) [PMID 20936779]; FLNB (Y2H) [PMID 15231748]; DMTF1 (Y2H) [PMID 15231748]; HEYL (Y2H) [PMID 15231748]; TRIP12 (Y2H) [PMID 15231748]; HLA-B (Y2H) [PMID 15231748]; CDH11 (Y2H) [PMID 15231748]; MRI1 (Y2H) [PMID 15231748]; RPS3A (Y2H) [PMID 15231748]; CADM1 (Y2H) [PMID 15231748]; EPG5 (Y2H) [PMID 15231748]; LUC7L2 (Y2H) [PMID 15231748]; ZBTB6 (Y2H) [PMID 15231748]; PAPPA2 (Y2H) [PMID 15231748]
Interacts with: KIF13A (Y2H) [PMID 15231748]; RRBP1 (Y2H) [PMID 15231748]